References for The Vancomycin-sensitivity protein (SanA) Family (TC 9.B.114)

Rida, S., J. Caillet, and J.H. Alix. (1996). Amplification of a novel gene, sanA, abolishes a vancomycin-sensitive defect in Escherichia coli. J. Bacteriol. 178: 94-102.